C1b-C2b:*-*:C1b+C2b-C2b+C2b; C1b-C2b:*-*:C1b+C2b-C2b+C2b; C1b-C2b:*-*:C1b+C2c-C2b+C2c; C1b-C2b:*-*:C1b+C2c-C2b+C2c; C2b-C2b:*-*:C2b+C2b-C2b+C2b; C2b-C2b:*-*:C2b+C2b-C2b+C2b; C2c-C2c:*-*:C1a+C1b+C2b-C1a+C1b+C2b; C2c-C2c:*-*:C1a+C1b+C2b-C1a+C1b+C2b
KEGG reaction class RC01958 (atom-type changes at the reaction centre, the different atoms and the matched atoms)

Substrate-product pairs
  15-cis-Phytoene / 9,9'-dicis-zeta-Carotene

Reactions
  15-cis-Phytoene <=> 9,9'-dicis-zeta-Carotene (R07510)

Orthologs
  15-cis-phytoene desaturase [EC:1.3.5.5] (K02293)
